Pathway figure: WNT4 signaling pathway
Paper: Roles and action mechanisms of WNT4 in cell differentiation and human diseases: a review. Quanlong Zhang, et al. Cell Death Discov. 2021;7:287. PMC8511224, F2
Text mining of the figure suggests these Homo sapiens genes: APC, CTNNB1, ROR2, UNK, JUN, DAAM2, DAAM1, RHOA, ATF2

Caption: WNT4 regulates at least three distinct intracellular signaling pathways: β-catenin, planar cell polarity (PCP)/JNK, and Ca2+/CaMK pathways. In canonical WNT pathway, extracellular WNT ligand binds to FZD and LRP5/6 on the cell membrane and recruits DVL protein to promote dissociation of the β-catenin destruction complex, followed by accumulation of β-catenin, which translocates to the nucleus to interact with target downstream signaling molecules and activate intracellular signaling cascades. In WNT/PCP/JNK pathway, WNT4 binds to FZD and interacts between DVL and Dvl-associated activator of morphogenesis (DAAM) to activate the small GTPases Rac1 and Ras homolog gene family member A (RHOA). Rac1 activates JNK and phosphorylates c-Jun. In WNT/Ca2+pathway, WNT4 ligand binds to FZD2 receptor and G protein subunits at the cell membrane and recruits DVL protein to promote PLC, leading to open calcium channels for Ca2+ release, resulting in intracellular Ca2+ accumulation. Ca2+ can activate the phosphates calcineurin (CaN) and several calcium-dependent kinases, including PKC and calmodulin-mediated kinase II (CaMKII). The phosphates calcineurin, in turn, activates the nuclear factor of activated T cells (NFAT) to regulate downstream cascades. The G protein-induced activation of p38 via mitogen-activated protein kinase 3/6 (MAPK 3/6) results in phosphorylation of activating transcription factor 2 (ATF2) on Thr69 and Thr71 to nuclear transcription.
